CASP10 (Homo sapiens): relations recorded in Comparative Toxicogenomics Database
Pathway Commons computed the links between genes from records about chemicals. Many just mean that two genes share a chemical or a treatment in the cited papers.

CASP10 has its expression controlled by NOG [PMID 27188386]; TGFB1 [PMID 30165855]; TNF [PMID 30096344]; TNFRSF10B [PMID 29800641]; TNFSF10 [PMID 30817944].
CASP10 has its state changed by ABCB1 [PMID 15112361, 21933852]; SLC22A1 [PMID 21933852, 24947867]; SLCO1A2 [PMID 21933852, 24947867]; SLCO1B1 [PMID 21933852, 24947867]; SLCO1B3 [PMID 21933852, 24947867]; SLCO2A1 [PMID 21933852, 24947867]; SLCO2B1 [PMID 21933852, 24947867]; SLCO5A1 [PMID 21933852, 24947867]; TNFSF10 [PMID 924610, 9242610, 9311998, 11717445, 16319225, 16980609 and 1 more].
CASP10 is affected by (+)-catechin [PMID 24763279]; 17beta-estradiol [PMID 30165855]; 4,4'-sulfonyldiphenol [PMID 31601247]; 4-hydroxyphenyl retinamide [PMID 17273769]; 5-azacytidine [PMID 19194470]; 5-fluorouracil [PMID 34151400]; Arsenic [PMID 27838757]; Arsenic Trioxide [PMID 12388546, 17530438, 19771260, 24345465]; Auriculasin [PMID 30817944]; CGP 52608 [PMID 28238834]; Licochalcone A [PMID 30055311]; N-acetyl-L-cysteine [PMID 19771260, 29800641]; Resveratrol [PMID 12902349, 19561642, 25436977]; acrolein [PMID 32699268, 32845096]; aflatoxin B1 [PMID 27153756]; all-trans-retinoic acid [PMID 33167477]; alpha-pinene [PMID 32699268]; aristolochic acid A [PMID 33212167]; beauvericin [PMID 29203277]; benzo[a]pyrene [PMID 27901495]; benzo[e]pyrene [PMID 30157460]; bisphenol A [PMID 21277958, 30841469, 31387175, 37143426]; bromoacetate [PMID 19753638]; cadmium dichloride [PMID 12634122]; cannabidiol [PMID 30096889].
CASP10 is affected by carbamazepine [PMID 24752500]; cisplatin [PMID 27392435]; dichromium trioxide [PMID 12634122]; diclofenac [PMID 20237495, 24752500]; dihydroxyacetone [PMID 32506039]; dioscin [PMID 29990575, 33359023]; disodium selenite [PMID 16705456]; dorsomorphin [PMID 27188386]; doxorubicin [PMID 16001973, 29803840]; ethyl methanesulfonate [PMID 23649840]; flame retardant [PMID 26808241]; fulvestrant [PMID 31601247]; genistein [PMID 22626855]; hyaluronic acid [PMID 20237495]; hydrogen peroxide [PMID 21179406]; isoalantolactone [PMID 29800641]; lead diacetate [PMID 12634122]; lipopolysaccharide [PMID 22777745]; masoprocol [PMID 17645780]; methapyrilene [PMID 30157460]; methotrexate [PMID 21678067, 24449571]; methyl methanesulfonate [PMID 23649840]; morin [PMID 28689916]; nickel atom [PMID 23195993]; nitric oxide [PMID 15126337].
CASP10 is affected by nitroglycerin [PMID 12105852]; obeticholic acid [PMID 27939613]; okadaic acid [PMID 19084044]; ozone [PMID 32699268, 32845096]; paclitaxel [PMID 18058816]; paracetamol [PMID 29067470]; paraquat [PMID 18836921, 20883675]; phenylmercury acetate [PMID 26272509, 27188386]; phenytoin [PMID 14741686]; propanal [PMID 26079696]; pyrethrins [PMID 35321623]; quercetin [PMID 20658310, 21933852, 23727915, 30958996]; sanguinarine [PMID 24345465]; silver molecular entity [PMID 30096344]; sodium arsenite [PMID 12016162, 12634122, 20339138, 22714537]; staurosporine [PMID 19352495]; testosterone [PMID 33359661]; tetrachloroethene [PMID 16010555]; trichostatin A [PMID 22626855, 30958996]; troglitazone [PMID 19631733]; usnic acid [PMID 22777745]; valproic acid [PMID 26272509, 27188386]; volatile organic compound [PMID 32699268]; vorinostat [PMID 30958996].
CASP10 is in a complex with FAS [PMID 11717445]; RORA.